# COL12A1
Organism: Homo sapiens
Protein name: Collagen alpha-1(XII) chain

Receptors in cell-cell communication lists:
- ITGA1+ITGB1: listed by CellPhoneDB (via LIANA), ICELLNET (via LIANA), LIANA consensus
- ITGA10+ITGB1: listed by CellPhoneDB (via LIANA), ICELLNET (via LIANA), LIANA consensus
- ITGA11+ITGB1: listed by CellPhoneDB (via LIANA), ICELLNET (via LIANA), LIANA consensus
- ITGA2+ITGB1: listed by CellPhoneDB (via LIANA), ICELLNET (via LIANA), LIANA consensus
- ITGB1+ITGA1: listed by CellPhoneDB v5, ICELLNET v2; Adhesion by Collagen/Integrin; adhesion-adhesion; ECM interaction: COL; PMID 15147720, 26857815, 16988024, 21421911
- ITGB1+ITGA10: listed by CellPhoneDB v5, ICELLNET v2; Adhesion by Collagen/Integrin; adhesion-adhesion; ECM interaction: COL; PMID 15147720, 26857815, 16988024, 21421911
- ITGB1+ITGA11: listed by CellPhoneDB v5, ICELLNET v2; Adhesion by Collagen/Integrin; adhesion-adhesion; ECM interaction: COL; PMID 15147720, 26857815, 16988024, 21421911
- ITGB1+ITGA2: listed by CellPhoneDB v5, ICELLNET v2; Adhesion by Collagen/Integrin; adhesion-adhesion; ECM interaction: COL; PMID 15147720, 26857815, 16988024, 21421911
- ITGA1 (Integrin alpha-1): listed by NicheNet v2
- ITGA10 (Integrin alpha-10): listed by NicheNet v2
- ITGA11 (Integrin alpha-11): listed by NicheNet v2
- ITGA2 (Integrin alpha-2): listed by NicheNet v2
- ITGB1 (Integrin beta-1): listed by NicheNet v2